Organism: Homo sapiens
Modification: dephosphorylation

Substrates and sites (the sources may list a subunit or partner of the modifying enzyme):
1. BAD: Ser75 [DEPOD, SIGNOR; PMID 10195903]; Ser99 [DEPOD, SIGNOR; PMID 10195903]
2. DNM1L: Ser637 [DEPOD, SIGNOR; PMID 17721437, 18838687]
3. DNM2: Ser764 [SIGNOR; PMID 20496096]
4. ELK1: Ser383 [DEPOD; PMID 10329725]
5. FLNA: Ser2152 [DEPOD, SIGNOR; PMID 16442073]
6. GAD1: Thr91 [DEPOD; PMID 15147202, 7896780]
7. GSK3B: Ser9 [DEPOD; PMID 19659461]
8. JUN: Ser243 [DEPOD; PMID 17215518]
9. KSR2: Ser198 [SIGNOR; PMID 19560418]; Thr290 [SIGNOR; PMID 19560418]; Ser313 [SIGNOR; PMID 19560418]
10. MAPT: Ser199 [DEPOD; PMID 15959850, 16262633, 9660947]; Ser202 [DEPOD; PMID 15959850, 16262633, 9660947]; Thr205 [DEPOD; PMID 15959850, 16262633, 9660947]; Thr212 [DEPOD; PMID 15959850, 16262633, 9660947]; Ser214 [DEPOD; PMID 15959850, 16262633, 9660947]; Ser235 [DEPOD; PMID 15959850, 16262633, 9660947]; Ser262 [DEPOD; PMID 15959850, 16262633, 9660947]; Ser396 [DEPOD; PMID 15959850, 16262633, 9660947]; Ser404 [DEPOD; PMID 15959850, 16262633, 9660947]; Ser409 [DEPOD; PMID 15959850, 16262633, 9660947]
11. NFATC2: Ser168 [SIGNOR; PMID 11030334]; Ser171 [SIGNOR; PMID 11030334]; Ser172 [SIGNOR; PMID 11030334]; Ser174 [SIGNOR; PMID 11030334]; Ser175 [SIGNOR; PMID 11030334]; Ser177 [SIGNOR; PMID 11030334]; Ser180 [SIGNOR; PMID 11030334]; Ser213 [SIGNOR; PMID 11030334]; Ser217 [SIGNOR; PMID 11030334]; Ser221 [SIGNOR; PMID 11030334]; Ser268 [SIGNOR; PMID 11030334]; Ser274 [SIGNOR; PMID 11030334]; Ser276 [SIGNOR; PMID 11030334]; Ser280 [SIGNOR; PMID 11030334]; Ser326 [SIGNOR; PMID 11030334]
12. PPP1R1A: Ser67 [SIGNOR; PMID 11278334]

Enzyme: PPP3CC
Protein name: Serine/threonine-protein phosphatase 2B catalytic subunit gamma isoform